VAV2
Organism: Homo sapiens
Identifier: P52735
Protein name: Guanine nucleotide exchange factor VAV2

Regulation collected from pathway and interaction resources:
- EGFR (Epidermal growth factor receptor) activates VAV2 [HINT, HPRD, HPRD-phos, NetPath, PhosphoPoint, PhosphoSite, REACH, RLIMS-P, SIGNOR, SPIKE, Wang, dbPTM, iPTMnet, phosphoELM; PMID 12454019, 19531499, 22973453, 11516622, 17016520, 17389395, 10618391, 10938113, 12577067, 26910843]
- GRB2 (Growth factor receptor-bound protein 2) activates VAV2 [Adhesome, CA1, Cui2007, HPRD, NetPath, SPIKE, Wang; PMID 11606575, 12577067, 7809090, 19531499, 17145710]
- SRC (Proto-oncogene tyrosine-protein kinase Src) activates VAV2 [CA1, Cui2007, NetworKIN, REACH, RLIMS-P, Wang; PMID 1311423, 1531699, 17570479, 23118862, 23457577]
- LCK (Tyrosine-protein kinase Lck) activates VAV2 [CA1, Cui2007, HPRD, NetworKIN, PhosphoNetworks, PhosphoSite, Wang, iPTMnet, phosphoELM; PMID 12400014, 11516622, 12454019, 17570479]
- SYK (Tyrosine-protein kinase SYK) activates VAV2 [Adhesome, HINT, HPRD, Lit-BM-17, NetPath, PhosphoPoint, SPIKE, Wang; PMID 10592173, 11262396, 15345594, 10749872]
- CBLB (E3 ubiquitin-protein ligase CBL-B) inhibits VAV2 [CA1, Cui2007, NetPath, Wang; PMID 12881521, 12577067, 19531499]
- VAV1 (Proto-oncogene vav) acts on VAV2 [ACSN, NetPath; PMID 11080163, 12165654, 19858206]
- CD19 (B-lymphocyte antigen CD19) activates VAV2 [ACSN, HPRD, Wang; PMID 11080163, 12165654]
- ERBB2 (Receptor tyrosine-protein kinase erbB-2) acts on VAV2 [DOMINO, HINT, PhosphoPoint, SPIKE; PMID 16273093, 22973453]
- ERBB3 (Receptor tyrosine-protein kinase erbB-3) acts on VAV2 [DOMINO, HINT, PhosphoPoint, SPIKE; PMID 16273093, 22973453]
- FYN (Tyrosine-protein kinase Fyn) activates VAV2 [Adhesome, NetworKIN, Wang; PMID 11262396, 17570479]
- IGF1R (Insulin-like growth factor 1 receptor) activates VAV2 [CA1, Cui2007, NetworKIN, Wang; PMID 11094073, 17570479]
- NEK3 (Serine/threonine-protein kinase Nek3) acts on VAV2 [HPRD, PhosphoPoint, SPIKE; PMID 15618286, 17145710]
- PTPN11 (Tyrosine-protein phosphatase non-receptor type 11) inhibits VAV2 [Adhesome, NetPath, Wang; PMID 10592173, 12577067]
- RAC1 (Ras-related C3 botulinum toxin substrate 1) activates VAV2 [Adhesome, HPRD; PMID 10592173, 16397238]
- RHOA (Transforming protein RhoA) activates VAV2 [Adhesome, HPRD; PMID 10592173, 11909943]
- ABL1 (Tyrosine-protein kinase ABL1) activates VAV2 [CA1, Cui2007, Wang; PMID 11790798]
- CTNND1 (Catenin delta-1) activates VAV2 [SIGNOR; PMID 22946057]
- EPHB2 (Ephrin type-B receptor 2) acts on VAV2 [HPRD, PhosphoPoint; PMID 15848800]
- INSR (Insulin receptor) activates VAV2 [NetworKIN, Wang; PMID 17570479]
- MYC (Myc proto-oncogene protein) inhibits VAV2 [SPIKE; PMID 17093053]
- PIK3R1 (Phosphatidylinositol 3-kinase regulatory subunit alpha) activates VAV2 [NetPath, Wang; PMID 19531499]
- PLCG1 (1-phosphatidylinositol 4,5-bisphosphate phosphodiesterase gamma-1) activates VAV2 [Adhesome, Wang; PMID 10592173]
- PTPN6 (Tyrosine-protein phosphatase non-receptor type 6) inhibits VAV2 [Adhesome, Wang; PMID 10592173]
- SH2B2 (SH2B adapter protein 2) activates VAV2 [CA1, Cui2007, Wang; PMID 12400014]
- SIAH2 (E3 ubiquitin-protein ligase SIAH2) inhibits VAV2 [CA1, Cui2007, Wang; PMID 10207103]
- ZAP70 (Tyrosine-protein kinase ZAP-70) activates VAV2 [CA1, Cui2007, Wang; PMID 7798261]
- Signalling regulators without a cited paper, each activates VAV2: BLK, BLNK, CDC42, EPOR, FGR, HCK, ITGAL, ITGB2, ITK, JAK2, LYN, MAPK1, PIK3CA, PLCG2, RAP1A, RAP1B, TEC, TXK, YES1 [Wang]; GAB2 [Cui2007, Wang]
- Signalling regulators without a cited paper, each inhibits VAV2: PTPN12 [Wang]
- AR (Androgen receptor) regulates transcription of VAV2 [HTRIdb; PMID 20610535]
- hsa-miR-148a targets the mRNA of VAV2 [miRTarBase; PMID 21703006]
- Phosphorylation at Tyr142 by EGFR [HPRD, KEA, PhosphoSite, REACH, SIGNOR, dbPTM, phosphoELM; PMID 12454019, 17016520, 17389395]; LCK [HPRD, KEA, PhosphoNetworks, PhosphoSite, phosphoELM; PMID 12454019, 17570479]
- Phosphorylation at Tyr159 by EGFR [HPRD, KEA, PhosphoSite, REACH, RLIMS-P, SIGNOR, dbPTM, phosphoELM; PMID 11516622, 12454019]; LCK [HPRD, KEA, PhosphoNetworks, PhosphoSite, phosphoELM; PMID 11516622, 12454019]
- Phosphorylation at Tyr172 by EGFR [HPRD, KEA, PhosphoSite, REACH, SIGNOR, dbPTM, phosphoELM; PMID 12454019]; LCK [HPRD, KEA, PhosphoNetworks, PhosphoSite, phosphoELM; PMID 12454019]
- Binding partners, no direction known: CBL [Adhesome, HINT, HPRD, NetPath, SPIKE, Wang; PMID 11262396, 11313921, 15345594, 20940296, 19531499]; LCP2 [SPIKE, Wang; PMID 11262396]; PIK3R2 [NetPath, Wang; PMID 19531499]; PRLR [HPRD, SPIKE; PMID 15618286, 17145710]; SH3BP2 [HINT, HPRD, IntAct, Lit-BM-17, NetPath, SPIKE, Wang; PMID 11390470, 15345594]; SHC1 [NetPath, Wang; PMID 12577067, 19531499]; SOCS1 [CancerCellMap, Cui2007, HPRD, Wang; PMID 10022833]; TXNIP [HINT, Lit-BM-17; PMID 26919541]; VAV2 [HPRD, NetPath; PMID 12376551, 12577067, 15345594, 19531499]

Intercellular roles and location: intracellular
NetPath pathways: B cell receptor (BCR); Brain-derived neurotrophic factor (BDNF); Epidermal growth factor receptor (EGFR); Prolactin; T Cell Receptor (TCR); Tumor necrosis factor (TNF) alpha